Diethylnitrosamine
Homo sapiens, Comparative Toxicogenomics Database, MeSH D004052

Diethylnitrosamine results in increased expression of mRNA:
- ARHGAP29, ATP8B3, B4GALNT1, CALCB, CAMKV, CAV1, CAVIN2, CCDC136, CCN3, CD44, CHST6, CLDN16, CNTNAP2, CRABP2, CST6, CTHRC1, DUSP5, EGR1, ELF1, FGFBP1, GDF15, HAPLN4, HBA1, HLA-DMB, HMGA2, HPCAL4, HSPA1B, HSPA2, HSPH1, IFI6, IGFBP1, IGFBP3, IGFBP4, IGFBP5, IL1R2, ITGA3, KIF1A, KRT13, KRT17, KRT80, LAMA3, LAMC2, LCN15, LGALS7, LOX, LY96, MT2A, MYEOV, NETO2, OLFML2A, P3H2, PGM2L1, PHLDA2, PI3, PLA2G2A, PLAU, PNMA2, PRG2, PROCR, RAPGEF3, RASD1, RHBDL3, RRAS, S100A16, S100A2, S100A3, S100A4, S100A6, SH2D2A, SRPX2, SULT2B1, SYTL4, TGM2, TIMP1, TMEM158, TNFRSF12A, TNFRSF21, TNNT1, TSPAN1, TUBA4A, TUBB, TUBB3, VCX, VIM, ZBED2, ZNF165 (PMID 21527772)
- HSPA1A (PMID 8917683)

Diethylnitrosamine results in decreased expression of mRNA:
- ACTG2, ADAMTS9, ADH4, ADH6, AFP, AGR3, ALDH1A1, ALPG, ANGPTL8, APOC3, CA5A, CABLES1, CAPN9, CEBPA, CHST13, CITED4, DDC, DHRS2, DHRS3, EMP1, ERP27, ESPN, FOXJ1, GBP1, GDPD5, GREB1, GSTA1, GSTA2, H4C12, HNMT, ITIH2, KANK4, MLPH, NAT1, NRIP1, NUPR1, PAH, PCK2, PLCB1, PRODH2, PRSS1, PRSS3, RBM3, RDH10, RHOU, SERPINC1, SLC2A2, SOX17, SP5, SREBF1, SRPK2, SRSF5, SSBP2, SYBU, TCEA3, UGT2B10, UNC93A (PMID 21527772)

Diethylnitrosamine results in increased expression of protein:
- BCL2, MKI67, TP53 (PMID 21776270)
- HSPA1A (PMID 8917683)

Interactions in context:
- Diethylnitrosamine affects the localization of and results in increased expression of BIRC5 protein (PMID 21776270)
- CCNDBP1 protein results in decreased susceptibility to Diethylnitrosamine (PMID 16501603)
- CYB5A protein promotes the reaction [CYP2A6 protein results in increased activity of Diethylnitrosamine] (PMID 15728263)
- CYB5A protein promotes the reaction [CYP2E1 protein results in increased activity of Diethylnitrosamine] (PMID 15728263)
- [CYP2E1 protein co-treated with POR protein co-treated with CYB5B protein] results in increased susceptibility to Diethylnitrosamine (PMID 11733072)
- CYP2A6 protein affects the metabolism of and results in increased activity of Diethylnitrosamine (PMID 11600130, 11774366)
- CYP2A6 protein results in increased activity of Diethylnitrosamine (PMID 15728263)
- CYP2A6 protein results in increased metabolism of Diethylnitrosamine (PMID 12214673, 35882637)
- [CYP2A6 protein results in increased metabolism of Diethylnitrosamine] which affects the localization of TP53 protein (PMID 35882637)
- [CYP2A6 protein results in increased metabolism of Diethylnitrosamine] which results in increased expression of H2AX protein (PMID 35882637)
- CYP2E1 protein affects the metabolism of and results in increased activity of Diethylnitrosamine (PMID 11774366)
- CYP2E1 protein affects the metabolism of Diethylnitrosamine (PMID 2655891)
- [CYP2E1 protein co-treated with POR protein] results in increased susceptibility to Diethylnitrosamine (PMID 11035158)
- CYP2E1 protein results in increased activity of Diethylnitrosamine (PMID 15728263)
- CYP2E1 protein results in increased susceptibility to Diethylnitrosamine (PMID 14669323)
- HSPD1 protein results in decreased susceptibility to Diethylnitrosamine (PMID 20351780)

Effects on cell and tissue processes:
- Diethylnitrosamine results in increased cell population proliferation, in Lung, Cell Line, Tumor (PMID 2573356)
- [CYP2A6 protein results in increased metabolism of Diethylnitrosamine] which results in increased DNA catabolic process, endonucleolytic, in Precursor Cells, B-Lymphoid, Cell Line, Transformed (PMID 35882637)
- [[CYP2A6 protein results in increased metabolism of Diethylnitrosamine] which results in increased DNA catabolic process, endonucleolytic] which results in increased expression of H2AX protein, in Precursor Cells, B-Lymphoid, Cell Line, Transformed (PMID 35882637)
- [[CYP2A6 protein results in increased metabolism of Diethylnitrosamine] which affects mitotic cell cycle process] which results in increased G2/M transition of mitotic cell cycle, in Precursor Cells, B-Lymphoid, Cell Line, Transformed (PMID 35882637)
- [CYP2A6 protein results in increased metabolism of Diethylnitrosamine] which results in increased micronucleus organization, in Precursor Cells, B-Lymphoid, Cell Line, Transformed, Cell Nucleus (PMID 35882637)
- [CYP2A6 protein results in increased metabolism of Diethylnitrosamine] which affects mitotic cell cycle process, in Precursor Cells, B-Lymphoid, Cell Line, Transformed (PMID 35882637)
- [[CYP2A6 protein results in increased metabolism of Diethylnitrosamine] which affects mitotic cell cycle process] which results in decreased mitotic S phase, in Precursor Cells, B-Lymphoid, Cell Line, Transformed (PMID 35882637)
- [CYP2A6 protein results in increased metabolism of Diethylnitrosamine] which affects protein import into nucleus, in Precursor Cells, B-Lymphoid, Cell Line, Transformed, Cell Nucleus (PMID 35882637)
- [[CYP2A6 protein results in increased metabolism of Diethylnitrosamine] which affects protein import into nucleus] which results in increased import of TP53 protein, in Precursor Cells, B-Lymphoid, Cell Line, Transformed, Cell Nucleus (PMID 35882637)
